4-nitrophenol degradation II (MetaCyc pathway; reactions matched in BKMS-react)

- maleylacetate reductase (EC 1.3.1.32): 3-oxoadipate + NADP+ = 2-maleylacetate + NADPH + H+
   note: NAD+ (see R02988); natural substrates
   ids: KEGG R02989; MetaCyc MALEYLACETATE-REDUCTASE-RXN; BRENDA BR36814
- maleylacetate reductase (EC 1.3.1.32): 3-oxoadipate + NAD+ = 2-maleylacetate + NADH + H+
   note: NADP+ (see R02989); natural substrates
   ids: KEGG R02988; MetaCyc MALEYLACETATE-REDUCTASE-RXN_WOP; BRENDA BR36814_WOP
- 4-nitrophenol 2-monooxygenase (EC 1.14.13.29): 4-nitrophenol + NADH + H+ + O2 = 4-nitrocatechol + NAD+ + H2O
   note: natural substrates
   ids: KEGG R03023; MetaCyc 4-NITROPHENOL-2-MONOOXYGENASE-RXN; BRENDA BR40425
- 4-nitrocatechol 4-monooxygenase (EC 1.14.13.166); 4-methyl-5-nitrocatechol 5-monooxygenase (EC 1.14.13.210): 4-nitrocatechol + NADPH + H+ + O2 = 2-hydroxy-1,4-benzoquinone + nitrite + NADP+ + H2O
   note: natural substrates
   ids: MetaCyc RXN-11965; BRENDA BR50261
- 4-nitrocatechol 4-monooxygenase (EC 1.14.13.166): 4-nitrocatechol + NADH + H+ + O2 = 2-hydroxy-1,4-benzoquinone + nitrite + NAD+ + H2O
   note: natural substrates
   ids: MetaCyc RXN-11965_WOP; BRENDA BR50261_WOP
- 2-hydroxy-1,4-benzoquinone reductase (EC 1.6.5.7); dihydrolipoyl dehydrogenase (EC 1.8.1.4) [Homo sapiens DLD; Mus musculus Dld; Saccharomyces cerevisiae S288C LPD1; Escherichia coli K-12 lpdA; Arabidopsis thaliana LPD1, LPD2; Bacillus subtilis subsp. subtilis str. 168 pdhD, bfmBC, acoL]: 2-hydroxy-1,4-benzoquinone + NADH + H+ = hydroxyquinol + NAD+
   note: hydroxybenzoquinone reductase; natural substrates
   ids: KEGG R05399; MetaCyc 1.6.5.7-RXN; BRENDA BR29457
- catechol 1,2-dioxygenase (EC 1.13.11.1); hydroxyquinol 1,2-dioxygenase (EC 1.13.11.37); hydroquinone 1,2-dioxygenase (EC 1.13.11.66): hydroxyquinol + O2 = maleylacetate
   note: multi-step reaction (see R04061+R03892); natural substrates, multi-step reaction
   ids: KEGG R03891; MetaCyc RXN-10137; SABIO-RK 3637; BRENDA BR40473
Gene names in square brackets are Swiss-Prot proteins with that EC number.